UDP-N-acetyl-alpha-D-glucosamine biosynthesis in Brucella melitensis biotype 1 (strain ATCC 23456 / CCUG 17765 / NCTC 10094 / 16M)

Class: Nucleotide-sugar biosynthesis

Sub-pathway: N-acetyl-alpha-D-glucosamine 1-phosphate from alpha-D-glucosamine 6-phosphate (route II)
Step 2 of 2: Bifunctional protein GlmU, gene glmU (BMEII0684), UniProt Q8YC48, EC 2.7.7.23, 2.3.1.157
  alpha-D-glucosamine 1-phosphate + acetyl-CoA = N-acetyl-alpha-D-glucosamine 1-phosphate + CoA + H(+) [RHEA:13725]
  N-acetyl-alpha-D-glucosamine 1-phosphate + UTP + H(+) = UDP-N-acetyl-alpha-D-glucosamine + diphosphate [RHEA:13509]
  Cofactors: Mg(2+)
  Location: Cytoplasm
  Evidence for the pathway: by sequence model

Sub-pathway: UDP-N-acetyl-alpha-D-glucosamine from N-acetyl-alpha-D-glucosamine 1-phosphate
Step 1 of 1: Bifunctional protein GlmU, gene glmU (BMEII0684), UniProt Q8YC48, EC 2.7.7.23, 2.3.1.157
  alpha-D-glucosamine 1-phosphate + acetyl-CoA = N-acetyl-alpha-D-glucosamine 1-phosphate + CoA + H(+) [RHEA:13725]
  N-acetyl-alpha-D-glucosamine 1-phosphate + UTP + H(+) = UDP-N-acetyl-alpha-D-glucosamine + diphosphate [RHEA:13509]
  Cofactors: Mg(2+)
  Location: Cytoplasm
  Evidence for the pathway: by sequence model
